Pathway figure: Proposed pathway
Paper: Human Uterine Smooth Muscle and Leiomyoma Cells Differ in Their Rapid 17β-Estradiol Signaling: Implications for Proliferation. Erica N. Nierth-Simpson, et al. Endocrinology. 2009 May;150(5):2436-2445. PMC2671893, Figure 11
Candidate Homo sapiens genes, from OCR of the figure and alias matching: BRAF, PRKCE, MAPK3, PRKCG, RAF1, PRKACB, PRKACG, PRKCD, PRKD3, MAP2K1, MAP2K2, ARAF, PRKCB, PRKCQ, PRKACA, MAPK1, PRKCZ, PRKAR2B, PRKAR1A, PRKAR2A, PRKCA, ESR1, PRKCI, PRKCH, PRKAR1B

Caption: Proposed pathway. In this model, E2 binds to the ER, resulting in PKCα activation, which in turn promotes ERK1/2 activation and proliferation in leiomyoma cells. Likewise, E2 binds to the ER in normal UtSM-ht cells to activate PKCα in normal UtSM-ht cells. However, activated PKCα promotes cAMP-PKA signaling, which in turn inhibits ERK1/2 activation, E2-dependent genomic response, and proliferation in normal uterine smooth muscle. RTK, Receptor: tyrosine kinase; MEK, mitogen-activated/extracellular signal-regulated kinase.
